A biochemical reaction

[Equation]
Ultra-long-chain di-unsaturated (3R)-3-hydroxyacyl-[acyl-carrier protein] + NADP+ <=> Ultra-long-chain di-unsaturated 3-oxo-fatty acyl-[acyl-carrier protein] + NADPH + H+

[Compounds]
* NADPH (C00005, C21H30N7O17P3)
* NADP+ (C00006, C21H29N7O17P3)
* H+ (C00080, H)
* Ultra-long-chain di-unsaturated 3-oxo-fatty acyl-[acyl-carrier protein] (C22870, C5H6O2SR(R1))
* Ultra-long-chain di-unsaturated (3R)-3-hydroxyacyl-[acyl-carrier protein] (C22871, C5H8O2SR(R1))

[Substrate-product pairs]
* Ultra-long-chain di-unsaturated 3-oxo-fatty acyl-[acyl-carrier protein] / Ultra-long-chain di-unsaturated (3R)-3-hydroxyacyl-[acyl-carrier protein] (RC00029)

[Pathways]
* Mycolic acid biosynthesis (map00074)
* Metabolic pathways (map01100)
* Biosynthesis of secondary metabolites (map01110)

[Modules]
* Meromycolic acid biosynthesis, initiation and elongation FAS II (KasA and KasB) (M00886)

Name of this reaction: ultra-long-chain-di-unsaturated-(3R)-3-hydroxyacyl-[acyl-carrier protein]:NADP+ oxidoreductase
KEGG reaction R13271

[Enzymes]
* (EC 1.1.1.-)

[Orthologs]
* meromycolic acid 3-oxoacyl-[acyl-carrier protein] reductase (mabA, K11610)

[Comment]
* general reaction

[References]
* Veyron-Churlet R et al. Phosphorylation of the Mycobacterium tuberculosis beta-ketoacyl-acyl carrier  protein reductase MabA regulates mycolic acid biosynthesis. J Biol Chem 285:12714-25 (2010) PMID:20178986
* Silva RG et al. Mycobacterium tuberculosis beta-ketoacyl-acyl carrier protein (ACP) reductase:  kinetic and chemical mechanisms. Biochemistry 45:13064-73 (2006) PMID:17059223
